MNXR168268: 23S rRNA (guanine(2535)-N(1))-methyltransferase

Reaction: guanosine(2535) in 23S rRNA + S-adenosyl-L-methionine = N(1)-methylguanosine(2535) in 23S rRNA + S-adenosyl-L-homocysteine
Not balanced or not checked.
Compounds:
- guanosine(2535) in 23S rRNA (MNXM1090049; rheaG:10337)
- S-adenosyl-L-methionine (MNXM1363767; chebi:59789), C15H23N6O5S, charge 1, SMILES C[S+](CC[C@H]([NH3+])C(=O)[O-])C[C@H]1O[C@@H](N2C=NC3=C2N=CN=C3N)[C@H](O)[C@@H]1O
- N(1)-methylguanosine(2535) in 23S rRNA (MNXM1090050; rheaG:10338)
- S-adenosyl-L-homocysteine (MNXM1102167; chebi:57856), C14H20N6O5S, charge 0, SMILES NC1=NC=NC2=C1N=CN2[C@@H]1O[C@H](CSCC[C@H]([NH3+])C(=O)[O-])[C@@H](O)[C@H]1O
EC numbers: 2.1.1.209 (23S rRNA (guanine(2535)-N(1))-methyltransferase)

The same reaction in each source database:
- Rhea 43096: guanosine(2535) in 23S rRNA + S-adenosyl-L-methionine = N(1)-methylguanosine(2535) in 23S rRNA + S-adenosyl-L-homocysteine + H(+)
